TFCP2 (Homo sapiens): relations recorded in Comparative Toxicogenomics Database
Pathway Commons computed the links between genes from records about chemicals. Many just mean that two genes share a chemical or a treatment in the cited papers.

TFCP2 has its expression controlled by INS [PMID 28628672].
TFCP2 has its state changed by OGA.
TFCP2 is affected by (-)-epigallocatechin 3-gallate [PMID 22079256]; 2-methylcholine [PMID 21179406]; 3-isobutyl-1-methyl-7H-xanthine [PMID 28628672]; 4,4'-sulfonyldiphenol [PMID 28628672]; CGP 52608 [PMID 28238834]; Lactic Acid [PMID 30851411]; aflatoxin B1 [PMID 30157460]; cadmium atom [PMID 24376830]; cobalt dichloride [PMID 19376846]; copper(II) sulfate [PMID 19549813]; dexamethasone [PMID 28628672]; doxorubicin [PMID 29803840]; enzyme inhibitor [PMID 23301498]; fonofos [PMID 22847954]; geraniol [PMID 27683099]; hydralazine [PMID 17183730]; indometacin [PMID 28628672]; irinotecan [PMID 18927307]; isoflavones [PMID 16365062]; ivermectin [PMID 32959892]; parathion [PMID 22847954]; potassium chromate [PMID 22079256]; terbufos [PMID 22847954]; tert-butyl hydroperoxide [PMID 15336504]; valproic acid [PMID 17183730, 25979313].
TFCP2 is in a complex with RORA.